Possible Homo sapiens genes, matched automatically to the figure's text: CXCL6, CTNNB1, TSPAN12

Caption: A model of enhanced cancer invasiveness and proliferation elicited by adjacent fibroblasts. Cancer cells produce various secreted factors, including growth factors, cytokines, and chemokines, and these soluble factors presumably suppress p53 expression in fibroblasts, leading to the up-regulated expression of α-SMA, a marker of CAF-like characteristics. The down-regulation of p53 in fibroblasts derepresses TSPAN12 expression, and TSPAN12 is required to enhance cancer invasiveness and proliferation elicited by p53 down-regulated fibroblasts through contact between cancer cells and fibroblasts. The up-regulated expression of TSPAN12 promotes CXCL6 expression through the β-catenin–mediated pathway, which leads to enhanced cancer progression.
Paper: TSPAN12 is a critical factor for cancer–fibroblast cell contact-mediated cancer invasion. Ryo Otomo, et al. Proc Natl Acad Sci U S A. 2014 Dec 30;111(52):18691-18696. PMC4284611, F7
Pathway figure: A model of enhanced cancer invasiveness and proliferation elicited by adjacent fibroblasts
